Compound: Epithienamycin D
KEGG compound C17398

## Properties
  Formula: C13H16N2O5S
  Exact mass: 312.078
  Mol weight: 312.3415

## Cross-references
  CAS: 65322-98-7
  PubChem: 96023751
  ChEBI: 58998
  KNApSAcK: C00018247
  NIKKAJI: J18.162E
